UDP-glucose glucosyltransferase
KEGG ortholog K13235
Symbol: CAUGT2
EC: 2.4.1.-

Reactions catalysed
  Curcumin + UDP-glucose <=> Curcumin monoglucoside + UDP (R08813)
  Curcumin monoglucoside + UDP-glucose <=> Curcumin diglucoside + UDP (R08814)

Pathways
  Stilbenoid, diarylheptanoid and gingerol biosynthesis (map00945)
  Biosynthesis of secondary metabolites (map01110)

Cross-references
  CAZy: GT1

References
  Kaminaga Y et al. Molecular cloning and characterization of a glucosyltransferase catalyzing glucosylation of curcumin in cultured Catharanthus roseus cells. FEBS Lett 567:197-202 (2004) doi:10.1016/j.febslet.2004.04.056
